# NADH-cytochrome b5 reductase 3 (gene CYB5R3, UniProt P07514, BMDBP00899)

Organism: Bos taurus
Type: enzyme
EC: 1.6.2.2
General function: Coenzyme transport and metabolism
Specific function: Desaturation and elongation of fatty acids, cholesterol biosynthesis, drug metabolism, and, in erythrocyte, methemoglobin reduction.

## Associated metabolites
NAD; FAD; NADH